A drug

Properties:
  Formula: C11H11N5O5
  Exact mass: 293.076
  Mol weight: 293.2355

Efficacy:
  Antibacterial

This drug is Dihydroxymethylfuratrizine.
KEGG drug D02518
Also called: Panfuran-S (TN)

Comment:
  Same as: C19289

Cross-references:
  CAS: 794-93-4
  PubChem: 17396692
  ChEBI: 82366
  LigandBox: D02518
  NIKKAJI: J13.141E
